Organism: Homo sapiens

Complexes listed under this subunit:
1. [this subunit] x2 [PDB; PDB:4bop]

Subunit: OTUD1